Protein: TAGAP (T cell activation RhoGTPase activating protein)
Species: Homo sapiens
Database: PhosphoSitePlus regulatory sites
Protein type: GAP; GAP, Rac/Rho
UniProt: Q8N103

Modified sites with a known effect (1):
- Y310 phosphorylation: TLQNDSAyDSNDPDV | function: molecular association, regulation; intracellular localization; phosphorylation | process: signaling pathway regulation | protein binding: CARD9 (induced) | note: induces phosphorylation of ERK and p38, regulates anti-fungal signaling pathway | PMID 32312989
